Organism: Mus musculus

Ligands in cell-cell communication lists:
1. Efemp2 (EGF-containing fibulin-like extracellular matrix protein 2): listed by Baccin 2020, Cain 2020, LIANA mouse consensus, OmniPath ligrecextra, Skelly 2018; secreted ligand; curators' verdict: incorrect; PMID 16713569, 16189514
2. B1AQ85: listed by OmniPath ligrecextra; PMID 16713569, 16189514
3. B1AQ89: listed by OmniPath ligrecextra; PMID 16713569, 16189514
4. B1AQ90: listed by OmniPath ligrecextra; PMID 16713569, 16189514
5. Krtap4-7: listed by Baccin 2020; other ligand; curators' verdict: not expressed; PMID 16189514
6. Q9D732: listed by OmniPath ligrecextra; PMID 16713569, 16189514

Receptor: Aqp1
Protein name: Aquaporin-1